Type: small molecule
Organism: Homo sapiens

Targets:
1. [this small molecule] up-regulates the quantity of D-erythrose 4-phosphate(2-) (small molecule) as its precursor. PMID 19401148
2. [this small molecule] up-regulates the quantity of β-D-fructose 6-phosphate (small molecule) as its precursor. PMID 19401148

Regulator: sedoheptulose 7-phosphate
Identifier: CHEBI:15721